# p120 catenin family
Organism: Homo sapiens
Source: HGNC, mainclass

Members (4):
ARVCF, CTNND1, CTNND2, PKP4